A lipid-related gene of Macaca mulatta (LIPID MAPS Proteome Database).

EC Number: 1.1.1.184
Summary: human homolog is a member of the short-chain dehydrogenase/reductase (SDR) family [RGD, Feb 2006]
Catalytic Activity: R-CHOH-R' + NADP(+) = R-CO-R' + NADPH.
Function: Reduces all-trans-retinal and 9-cis retinal. Can also catalyze the oxidation of all-trans-retinol with NADP as co- factor, but with much lower efficiency. Reduces alkyl phenyl ketones and alpha-dicarbonyl compounds with aromatic rings, such as pyrimidine-4-aldehyde, 3-benzoylpyridine, 4-benzoylpyridine, menadione and 4-hexanoylpyridine. Has no activity towards aliphatic aldehydes and ketones (By similarity)
Similarity: Belongs to the short-chain dehydrogenases/reductases (SDR) family
Subcellular Location: Peroxisome .
Subunit: Homotetramer

Name of this entry: Dhrs4, dehydrogenase/reductase (SDR family) member 4 (Macaca mulatta).